MNXR123904: TEICHOICSYN3-RXN.c

Reaction: CMP + H(+) + Gro-P-beta-D-ManNAc-(1->4)-alpha-D-GlcNAc-PP-Und = N-acetyl-beta-D-mannosaminyl-(1->4)-N-acetyl-alpha-D-glucosaminyl di-trans,octa-cis-undecaprenyl diphosphate + CDP-glycerol
Mass and charge balanced.
Compounds:
- CMP (MNXM1103302; chebi:60377), C9H12N3O8P, charge -2, SMILES NC1=NC(=O)N([C@@H]2O[C@H](COP(=O)([O-])[O-])[C@@H](O)[C@H]2O)C=C1
- H(+) (MNXM1; mnx:PROTON), H, charge 1, SMILES [H+]
- Gro-P-beta-D-ManNAc-(1->4)-alpha-D-GlcNAc-PP-Und (MNXM21147; metacycM:CPD-5802), C74H122N2O22P3, charge -3, SMILES CC(=O)N[C@@H]1[C@H](OC2[C@@H](CO)O[C@H](OP(=O)([O-])OP(=O)([O-])OC/C=C(/C)CC/C=C(/C)CC/C=C(/C)CC/C=C(/C)CC/C=C(/C)CC/C=C(/C)CC/C=C(/C)CC/C=C(/C)CC/C=C(\C)CC/C=C(\C)CCC=C(C)C)[C@H](NC(C)=O)[C@H]2O)O[C@H](CO)[C@@H](OP(=O)([O-])OC[C@H](O)CO)[C@@H]1O
- N-acetyl-beta-D-mannosaminyl-(1->4)-N-acetyl-alpha-D-glucosaminyl di-trans,octa-cis-undecaprenyl diphosphate (MNXM1368942; chebi:132210), C71H116N2O17P2, charge -2, SMILES CC(=O)N[C@@H]1[C@H](O[C@H]2[C@H](O)[C@@H](NC(C)=O)[C@@H](OP(=O)([O-])OP(=O)([O-])OC/C=C(/C)CC/C=C(/C)CC/C=C(/C)CC/C=C(/C)CC/C=C(/C)CC/C=C(/C)CC/C=C(/C)CC/C=C(/C)CC/C=C(\C)CC/C=C(\C)CCC=C(C)C)O[C@@H]2CO)O[C@H](CO)[C@@H](O)[C@@H]1O
- CDP-glycerol (MNXM740148; chebi:58311), C12H19N3O13P2, charge -2, SMILES NC1=NC(=O)N([C@@H]2O[C@H](COP(=O)([O-])OP(=O)([O-])OC[C@H](O)CO)[C@@H](O)[C@H]2O)C=C1
EC numbers: 2.7.8.-; 2.7.8.44 (teichoic acid glycerol-phosphate primase)

The same reaction in each source database:
- MetaCyc TEICHOICSYN3-RXN: beta-D-ManNAc-(1->4)-alpha-D-GlcNAc-PP-Und + (2R)-CDP-glycerol => H+ + Gro-P-beta-D-ManNAc-(1->4)-alpha-D-GlcNAc-PP-Und + CMP
- ModelSEED rxn27283 (TEICHOICSYN3-RXN.c): CDPglycerol + N-Acetyl-beta-D-mannosaminyl-1,4-N-acetyl-D- glucosaminyldiphosphoundecaprenol = CMP + H+ + prenyl-P-P-GlcNAc-ManNAc-P-Gro
